Transferred to 1.14.14.55
EC 1.14.13.67
Class: Oxidoreductases > Acting on paired donors, with incorporation or reduction of molecular oxygen > With NADH or NADPH as one donor, and incorporation of one atom of oxygen into the other donor

[Comment]
- Transferred entry: quinine 3-monooxygenase. Now EC 1.14.14.55, quinine 3-monooxygenase

[History]
- EC 1.14.13.67 created 2000, deleted 2017
